Kinetic measurements of one enzymatic reaction
Lactococcus lactis subsp. cremoris: Dipeptidases (EC 3.4.13), pepV (Q84BV1). Source: Characterization and kinetic analysis of enzyme-substrate recognition by three recombinant lactococcal PepVs (PMID 16962986).
  - forward direction; rate law Michaelis-Menten; recombinant; pH 7.5, 37 °C; kcat 1230 ± 40 s^-1, kcat/Km(Ala-His) 1.68e+06 M^-1 s^-1, Km(Ala-His) 0.00073 ± 6e-05 M
Lactococcus lactis subsp. hordniae: Dipeptidases (EC 3.4.13), pepV (Q84BU9). Source: Characterization and kinetic analysis of enzyme-substrate recognition by three recombinant lactococcal PepVs (PMID 16962986).
  - forward direction; rate law Michaelis-Menten; recombinant; pH 7.5, 37 °C; Km(Ala-His) 0.00086 ± 6e-05 M, kcat/Km(Ala-His) 1.71e+06 M^-1 s^-1, kcat 1460 ± 40 s^-1
Lactococcus lactis subsp. lactis bv. Diacetylactis: Dipeptidases (EC 3.4.13), pepV (Q83U23). Source: Characterization and kinetic analysis of enzyme-substrate recognition by three recombinant lactococcal PepVs (PMID 16962986).
  - forward direction; rate law Michaelis-Menten; recombinant; pH 7.5, 37 °C; kcat/Km(Ala-His) 1.52e+06 M^-1 s^-1, Km(Ala-His) 0.00082 ± 4e-05 M, kcat 1390 ± 20 s^-1

Reaction: H2O + Ala-His <-> Histidine + Alanine (SABIO-RK)